Pyrimidine catabolism in Homo sapiens
Subsystem of Recon3D, a genome-scale metabolic model of Homo sapiens. It holds 34 reactions and 29 genes.

1. Dihydropyrimidinase (5,6-dihydrouracil) (DHPM1), EC 3.5.2.2
   5,6-dihydrouracil + H2O => N-Carbamoyl-beta-alanine + H+  (cytosol)
   Genes: DPYS or DPYSL3 or DPYSL2

2. B-ureidopropionase (UPPN), EC 3.5.1.6
   N-Carbamoyl-beta-alanine + H2O + 2 H+ => Beta-Alanine + CO2 + Ammonium  (cytosol)
   Genes: UPB1

3. Dihydrouracil dehydrogenase (NADP) (DURAD), EC 1.3.1.2
   5,6-dihydrouracil + NADP+ <=> H+ + NADPH + Uracil  (cytosol)
   Genes: DPYD

4. Pyrimidine-nucleoside phosphorylase (uracil) (PYNP2r), EC 2.4.2.3, 2.4.2.2
   Phosphate + Uridine <=> Alpha-D-Ribose 1-phosphate + Uracil  (cytosol)
   Genes: UPP1 or UPP2 or UPP1

5. 5'-nucleotidase (UMP), lysosome (NTD2l), EC 3.1.3.5
   H2O + UMP => Phosphate + Uridine  (lysosome)
   Genes: ACP2 or ACP3 or ACP6 or ACP5

6. CTP diphosphohydrolase Pyrimidine metabolism EC:3.6.1.5 (r0149), EC 3.6.1.15
   CTP + H2O <=> CDP + H+ + Phosphate  (extracellular space)
   Genes: ENTPD1 or ENTPD3 or ENTPD8

7. CDP diphosphohydrolase Pyrimidine metabolism EC:3.6.1.5 (r0139), EC 3.6.1.6
   CDP + H2O <=> CMP + H+ + Phosphate  (extracellular space)
   Genes: ENTPD1 or ENTPD3 or ENTPD8

8. Uridine triphosphate pyrophosphohydrolase Pyrimidine metabolism EC:3.6.1.19 (r0166), EC 3.6.1.8, 3.6.1.9
   H2O + UTP => H+ + Diphosphate + UMP  (extracellular space)
   Genes: ITPA

9. 2-Deoxyguanosine 5-triphosphate pyrophosphohydrolase Purine metabolism EC:3.6.1.19 (r0410), EC 3.6.1.-, 3.6.1.9
   DGTP + H2O <=> DGMP + H+ + Diphosphate  (extracellular space)
   Genes: ITPA

10. (R)-3-Amino-2-methylpropanoate:2-oxoglutarate aminotransferase EC:2.6.1.22 (r0483)
   D-3-Amino-isobutanoate + 2-Oxoglutarate <=> 2-Methyl-3-oxopropanoate + L-Glutamate  (mitochondria)
   Genes: ABAT

11. D-3-Amino-isobutanoate:pyruvate aminotransferase, mitochondrial (D3AIBTm), EC 2.6.1.40
   D-3-Amino-isobutanoate + Pyruvate <=> 2-Methyl-3-oxopropanoate + L-Alanine  (mitochondria)
   Genes: AGXT2

12. DTTP nucleotidohydrolase Pyrimidine metabolism EC:3.6.1.39 (r0497), EC 3.6.1.5
   DTTP + H2O <=> DTDP + H+ + Phosphate  (extracellular space)
   Genes: ENTPD1 or ENTPD3 or ENTPD8

13. DTDP diphosphohydrolase Pyrimidine metabolism EC:3.6.1.5 (r0494)
   DTDP + H2O <=> DTMP + H+ + Phosphate  (extracellular space)
   Genes: ENTPD1 or ENTPD3 or ENTPD8

14. DUTP diphosphatase (DUTPDP), EC 3.6.1.-, 3.6.1.23, 3.6.1.9
   DUTP + H2O => DUMP + H+ + Diphosphate  (cytosol)

15. 5'-nucleotidase (dUMP) (NTD1), EC 3.1.3.5, 3.1.3.89
   DUMP + H2O => Deoxyuridine + Phosphate  (cytosol)
   Genes: NT5C or NT5C3A

16. DCMP deaminase (DCMPDA), EC 3.5.4.12
   DCMP + H2O + H+ <=> DUMP + Ammonium  (cytosol)
   Genes: DCTD

17. 5'-nucleotidase (UMP) (NTD2), EC 3.1.3.5
   H2O + UMP => Phosphate + Uridine  (cytosol)
   Genes: NT5C3A

18. Cytosine deaminase (CSND), EC 3.5.4.1
   Cytosine + H2O + H+ => Ammonium + Uracil  (cytosol)

19. 5'-nucleotidase (CMP) (NTD4), EC 3.1.3.5, 3.1.3.91
   CMP + H2O => Cytidine + Phosphate  (cytosol)
   Genes: NT5C3A or NT5C2 or NT5C1A or NT5C or NT5E or NT5C1B

20. Cytidine deaminase (CYTD), EC 3.5.4.5
   Cytidine + H2O + H+ => Ammonium + Uridine  (cytosol)
   Genes: CDA or AICDA

21. 5'-nucleotidase (dTMP) (NTD5), EC 3.1.3.35, 3.1.3.89, 3.1.3.5
   DTMP + H2O => Phosphate + Thymidine  (cytosol)
   Genes: NT5C or NT5C2 or NT5C1A or NT5C3A or NT5E or NT5C1B

22. Thymidine phosphorylase (TMDPP), EC 2.4.2.4, 2.4.2.2
   Phosphate + Thymidine <=> 2-Deoxy-D-ribose 1-phosphate + Thymine  (cytosol)
   Genes: TYMP

23. 2-deoxy-D-ribose 1-phosphate phosphorylase (2DR1PP)
   2-Deoxy-D-ribose 1-phosphate + H2O => Deoxyribose + Phosphate  (cytosol)

24. Dihydrothymin dehydrogenase (NADP) (DURAD2), EC 1.3.1.2
   5,6-Dihydrothymine + NADP+ <=> H+ + NADPH + Thymine  (cytosol)
   Genes: DPYD

25. 5,6-Dihydrothymine:NAD+ oxidoreductase Pyrimidine metabolism EC:1.3.1.1 (r0330)
   H+ + NADH + Thymine => 5,6-Dihydrothymine + NAD+  (cytosol)

26. Dihydropyrimidinase (dihydrothymine) (DHPM2), EC 3.5.2.2
   5,6-Dihydrothymine + H2O => 3-Ureidoisobutyrate + H+  (cytosol)
   Genes: DPYS

27. Beta-ureidopropionase (D-3-amino-isobutanoate forming) (BUP2)
   3-Ureidoisobutyrate + H2O + 2 H+ => D-3-Amino-isobutanoate + CO2 + Ammonium  (cytosol)
   Genes: UPB1

28. 5'-nucleotidase (CMP), lysosome (NTD4l), EC 3.1.3.5, 3.1.3.91
   CMP + H2O => Cytidine + Phosphate  (lysosome)
   Genes: ACP2 or ACP3 or ACP6 or ACP5

29. 5'-nucleotidase (dTMP), lysosomal (NTD5l), EC 3.1.3.35, 3.1.3.89, 3.1.3.5
   DTMP + H2O => Phosphate + Thymidine  (lysosome)
   Genes: ACP2 or ACP3 or ACP6 or ACP5

30. Dihydrouracil dehydrogenase (NAD) (DURADx), EC 1.3.1.1
   5,6-dihydrouracil + NAD+ => H+ + NADH + Uracil  (cytosol)

31. 5,6-Dihydrothymine:NAD+ oxidoreductase Pyrimidine metabolism EC:1.3.1.1 (r0331)
   H+ + NADH + Thymine => 5,6-Dihydrothymine + NAD+  (mitochondria)

32. Deoxycytidine deaminase (DCYTD), EC 3.5.4.5
   Deoxycytidine + H2O + H+ => Deoxyuridine + Ammonium  (cytosol)
   Genes: CDA or AICDA

33. 5'-nucleotidase (dCMP) (NTD3), EC 3.1.3.5, 3.1.3.89
   DCMP + H2O => Deoxycytidine + Phosphate  (cytosol)
   Genes: NT5C1B or NT5C or NT5C1B or GUCA1A or NT5C1A or NT5C3A or NT5E

34. Deoxycytidine kinase (ADADir), EC 2.7.1.74, 2.7.1.145, 2.7.1.213
   ATP + Deoxycytidine => ADP + DCMP + H+  (cytosol)
   Genes: DCK